MNXR184302: reaction in the MetaNetX namespace

Reaction: DNA-Ligase-L-lysine-adenylate + 2 H(+) + beta-nicotinamide D-ribonucleotide = BCCP-monomers + NAD(+)
Mass and charge balanced.
Compounds:
- DNA-Ligase-L-lysine-adenylate (MNXM1091485; seedM:cpd37258), C16H24N7O7P*2, charge 0, SMILES [*][NH2+][C@@H](CCCCNP(=O)([O-])OC[C@H]1O[C@@H](N2C=NC3=C(N)N=CN=C32)[C@H](O)[C@@H]1O)C([*])=O
- H(+) (MNXM1; mnx:PROTON), H, charge 1, SMILES [H+]
- beta-nicotinamide D-ribonucleotide (MNXM355; chebi:14649), C11H14N2O8P, charge -1, SMILES NC(=O)C1=C[N+]([C@@H]2O[C@H](COP(=O)([O-])[O-])[C@@H](O)[C@H]2O)=CC=C1
- BCCP-monomers (MNXM16230; seedM:cpd22422), C6H14N2O*2, charge 2, SMILES [*][NH2+][C@@H](CCCC[NH3+])C([*])=O
- NAD(+) (MNXM8; chebi:57540), C21H26N7O14P2, charge -1, SMILES NC(=O)C1=CC=C[N+]([C@@H]2O[C@H](COP(=O)([O-])OP(=O)([O-])OC[C@H]3O[C@@H](N4C=NC5=C4N=CN=C5N)[C@H](O)[C@@H]3O)[C@@H](O)[C@H]2O)=C1

The same reaction in each source database:
- ModelSEED rxn41894: NAD + BCCP-monomers = 2 H+ + Nicotinamide ribonucleotide + DNA-Ligase-L-lysine-adenylate
